Marchf7 (MGI:MGI:1931053)
GO-CAM causal activity model. Organism: Mus musculus.

Annotated activities:
- Marchf7 acts causally upstream of or within negative regulation of T cell proliferation [mutant phenotype: PMID 15670816]
- Marchf7 acts causally upstream of or within regulation of tolerance induction [mutant phenotype: PMID 15670816]